Possible Homo sapiens genes, matched automatically to the figure's text: DLL4, DLL3, DLL1, ADAM10, MAML1, HEY
Possible Mus musculus genes, matched automatically to the figure's text: Dll4, Dll3, Dll1, Adam10, Maml1

Caption: Classical mechanism of the Notch signaling pathway.
Paper: The Notch Signaling Pathway Contributes to Angiogenesis and Tumor Immunity in Breast Cancer. Nina Jiang, et al. Breast Cancer (Dove Med Press). 2022;14:291-309. PMC9526507, F1
Pathway figure: Notch Signaling Pathway Contributes to Angiogenesis and Tumor Immunity in Breast Cancer
